DASH complex
Organism: Saccharomyces cerevisiae S288C
Complex Portal accession: CPX-1041
Also called: Dam-Duo complex; Dam1 protein complex; DDD complex; Duo1p/Dam1p complex
Assembly: Heterodecamer

Heterodecameric component of the kinetochore necessary for accurate chromosome segregation, supporting the dynamic attachment of mitotic chromosomes to the ends of shortening spindle microtubules. DASH forms closed rings around microtubules with a large gap between the DASH ring and the microtubule cylinder. A DASH-microtubule interface is believed to form, in which extensions from DASH rings reach across a gap between the ring and the microtubule and dock on the microtubule wall. DASH rings spontaneously oligomerize in the presence of microtubules of the mitotic spindle. DASH rings are processivity factors that allow kinetochores to translate along a single microtubule without dissociating. Each DASH ring may contain from 16-30 heterodecamers. The NDC80 complex (CPX-548) can simultaneously bind and bridge across two DASH complex rings through a tripartite interaction, each component of which is regulated by IPL1 kinase (P38991). This ensures a consistent spacing between rings. The complex may also may serve as a link between the kinetochore and the mitotic spindle.

Properties: MW of the heterodecamer = 211 +/- 16 kDa, MW of the DASH ring = 5 MDa. The heterodecamer is relatively globular in solution with a 130-150 A diameter. The Stokes radius of 76 A is larger than expected for a 200-kDa protein. Along with the calculated frictional coefficient of 1.90, this suggests either an elongated shape or the presence of unstructured extensions. EM images suggest a 16-fold symmetry.

Gene Ontology: mitotic spindle (GO:0072686); positive regulation of attachment of spindle microtubules to kinetochore (GO:0051987); microtubule binding (GO:0008017); mitotic sister chromatid biorientation (GO:1990758); DASH complex (GO:0042729)

Components:
1. ASK1 (DASH complex subunit ASK1, UniProt P35734), 1 copy
2. SPC34 (DASH complex subunit SPC34, UniProt P36131), 1 copy
3. DAD2 (DASH complex subunit DAD2, UniProt P36162), 1 copy
4. DUO1 (DASH complex subunit DUO1, UniProt P53168), 1 copy
5. DAM1 (DASH complex subunit DAM1, UniProt P53267), 1 copy
6. DAD3 (DASH complex subunit DAD3, UniProt P69850), 1 copy
7. DAD4 (DASH complex subunit DAD4, UniProt P69851), 1 copy
8. HSK3 (DASH complex subunit HSK3, UniProt P69852), 1 copy
9. SPC19 (DASH complex subunit SPC19, UniProt Q03954), 1 copy
10. DAD1 (DASH complex subunit DAD1, UniProt Q12248), 1 copy

Evidence: physical interaction evidence used in manual assertion (ECO:0000353); intact:EBI-1379812
References: PMID 17460120, PMID 15632076